ABC transporter oligopeptide (TC 3.A.1.5.1)

Functional roles, each with the reactions it catalyses.

Oligopeptide ABC transporter, periplasmic oligopeptide-binding protein oppA (TC 3.A.1.5.1)
  H2O [inside] + ATP [inside] + ala-L-asp-L [outside] => ADP [inside] + Phosphate [inside] + H+ [inside] + ala-L-asp-L [inside] (rxn05533)
  H2O [inside] + ATP [inside] + gly-glu-L [outside] => ADP [inside] + Phosphate [inside] + H+ [inside] + gly-glu-L [inside] (rxn05534)
  H2O [inside] + ATP [inside] + Gly-Met [outside] => ADP [inside] + Phosphate [inside] + H+ [inside] + Gly-Met [inside] (rxn05535)
  H2O [inside] + ATP [inside] + met-L-ala-L [outside] => ADP [inside] + Phosphate [inside] + H+ [inside] + met-L-ala-L [inside] (rxn05536)
  H2O [inside] + ATP [inside] + gly-asp-L [outside] => ADP [inside] + Phosphate [inside] + H+ [inside] + gly-asp-L [inside] (rxn05537)
  H2O [inside] + ATP [inside] + gly-pro-L [outside] => ADP [inside] + Phosphate [inside] + H+ [inside] + gly-pro-L [inside] (rxn05538)
  H2O [inside] + ATP [inside] + Cys-Gly [outside] => ADP [inside] + Phosphate [inside] + H+ [inside] + Cys-Gly [inside] (rxn05539)
  H2O [inside] + ATP [inside] + Ala-Gln [outside] => ADP [inside] + Phosphate [inside] + H+ [inside] + Ala-Gln [inside] (rxn05540)
  H2O [inside] + ATP [inside] + ala-L-glu-L [outside] => ADP [inside] + Phosphate [inside] + H+ [inside] + ala-L-glu-L [inside] (rxn05541)
  H2O [inside] + ATP [inside] + L-alanylglycine [outside] => ADP [inside] + Phosphate [inside] + H+ [inside] + L-alanylglycine [inside] (rxn05542)
  H2O [inside] + ATP [inside] + Ala-His [outside] => ADP [inside] + Phosphate [inside] + H+ [inside] + Ala-His [inside] (rxn05543)
  H2O [inside] + ATP [inside] + Ala-Leu [outside] => ADP [inside] + Phosphate [inside] + H+ [inside] + Ala-Leu [inside] (rxn05544)
  H2O [inside] + ATP [inside] + ala-L-Thr-L [outside] => ADP [inside] + Phosphate [inside] + H+ [inside] + ala-L-Thr-L [inside] (rxn05545)
  H2O [inside] + ATP [inside] + gly-asn-L [outside] => ADP [inside] + Phosphate [inside] + H+ [inside] + gly-asn-L [inside] (rxn05546)
  H2O [inside] + ATP [inside] + Gly-Gln [outside] => ADP [inside] + Phosphate [inside] + H+ [inside] + Gly-Gln [inside] (rxn05547)
  H2O [inside] + ATP [inside] + Gly-Cys [outside] => ADP [inside] + Phosphate [inside] + H+ [inside] + Gly-Cys [inside] (rxn12848)
  H2O [inside] + ATP [inside] + Gly-Leu [outside] => ADP [inside] + Phosphate [inside] + H+ [inside] + Gly-Leu [inside] (rxn12849)
  H2O [inside] + ATP [inside] + Gly-Phe [outside] => ADP [inside] + Phosphate [inside] + H+ [inside] + Gly-Phe [inside] (rxn12850)
  H2O [inside] + ATP [inside] + Gly-Tyr [outside] => ADP [inside] + Phosphate [inside] + H+ [inside] + Gly-Tyr [inside] (rxn12851)
Oligopeptide transport ATP-binding protein oppD (TC 3.A.1.5.1)
  H2O [inside] + ATP [inside] + ala-L-asp-L [outside] => ADP [inside] + Phosphate [inside] + H+ [inside] + ala-L-asp-L [inside] (rxn05533)
  H2O [inside] + ATP [inside] + gly-glu-L [outside] => ADP [inside] + Phosphate [inside] + H+ [inside] + gly-glu-L [inside] (rxn05534)
  H2O [inside] + ATP [inside] + Gly-Met [outside] => ADP [inside] + Phosphate [inside] + H+ [inside] + Gly-Met [inside] (rxn05535)
  H2O [inside] + ATP [inside] + met-L-ala-L [outside] => ADP [inside] + Phosphate [inside] + H+ [inside] + met-L-ala-L [inside] (rxn05536)
  H2O [inside] + ATP [inside] + gly-asp-L [outside] => ADP [inside] + Phosphate [inside] + H+ [inside] + gly-asp-L [inside] (rxn05537)
  H2O [inside] + ATP [inside] + gly-pro-L [outside] => ADP [inside] + Phosphate [inside] + H+ [inside] + gly-pro-L [inside] (rxn05538)
  H2O [inside] + ATP [inside] + Cys-Gly [outside] => ADP [inside] + Phosphate [inside] + H+ [inside] + Cys-Gly [inside] (rxn05539)
  H2O [inside] + ATP [inside] + Ala-Gln [outside] => ADP [inside] + Phosphate [inside] + H+ [inside] + Ala-Gln [inside] (rxn05540)
  H2O [inside] + ATP [inside] + ala-L-glu-L [outside] => ADP [inside] + Phosphate [inside] + H+ [inside] + ala-L-glu-L [inside] (rxn05541)
  H2O [inside] + ATP [inside] + L-alanylglycine [outside] => ADP [inside] + Phosphate [inside] + H+ [inside] + L-alanylglycine [inside] (rxn05542)
  H2O [inside] + ATP [inside] + Ala-His [outside] => ADP [inside] + Phosphate [inside] + H+ [inside] + Ala-His [inside] (rxn05543)
  H2O [inside] + ATP [inside] + Ala-Leu [outside] => ADP [inside] + Phosphate [inside] + H+ [inside] + Ala-Leu [inside] (rxn05544)
  H2O [inside] + ATP [inside] + ala-L-Thr-L [outside] => ADP [inside] + Phosphate [inside] + H+ [inside] + ala-L-Thr-L [inside] (rxn05545)
  H2O [inside] + ATP [inside] + gly-asn-L [outside] => ADP [inside] + Phosphate [inside] + H+ [inside] + gly-asn-L [inside] (rxn05546)
  H2O [inside] + ATP [inside] + Gly-Gln [outside] => ADP [inside] + Phosphate [inside] + H+ [inside] + Gly-Gln [inside] (rxn05547)
  H2O [inside] + ATP [inside] + Gly-Cys [outside] => ADP [inside] + Phosphate [inside] + H+ [inside] + Gly-Cys [inside] (rxn12848)
  H2O [inside] + ATP [inside] + Gly-Leu [outside] => ADP [inside] + Phosphate [inside] + H+ [inside] + Gly-Leu [inside] (rxn12849)
  H2O [inside] + ATP [inside] + Gly-Phe [outside] => ADP [inside] + Phosphate [inside] + H+ [inside] + Gly-Phe [inside] (rxn12850)
  H2O [inside] + ATP [inside] + Gly-Tyr [outside] => ADP [inside] + Phosphate [inside] + H+ [inside] + Gly-Tyr [inside] (rxn12851)
Oligopeptide transport ATP-binding protein oppF (TC 3.A.1.5.1)
  H2O [inside] + ATP [inside] + ala-L-asp-L [outside] => ADP [inside] + Phosphate [inside] + H+ [inside] + ala-L-asp-L [inside] (rxn05533)
  H2O [inside] + ATP [inside] + gly-glu-L [outside] => ADP [inside] + Phosphate [inside] + H+ [inside] + gly-glu-L [inside] (rxn05534)
  H2O [inside] + ATP [inside] + Gly-Met [outside] => ADP [inside] + Phosphate [inside] + H+ [inside] + Gly-Met [inside] (rxn05535)
  H2O [inside] + ATP [inside] + met-L-ala-L [outside] => ADP [inside] + Phosphate [inside] + H+ [inside] + met-L-ala-L [inside] (rxn05536)
  H2O [inside] + ATP [inside] + gly-asp-L [outside] => ADP [inside] + Phosphate [inside] + H+ [inside] + gly-asp-L [inside] (rxn05537)
  H2O [inside] + ATP [inside] + gly-pro-L [outside] => ADP [inside] + Phosphate [inside] + H+ [inside] + gly-pro-L [inside] (rxn05538)
  H2O [inside] + ATP [inside] + Cys-Gly [outside] => ADP [inside] + Phosphate [inside] + H+ [inside] + Cys-Gly [inside] (rxn05539)
  H2O [inside] + ATP [inside] + Ala-Gln [outside] => ADP [inside] + Phosphate [inside] + H+ [inside] + Ala-Gln [inside] (rxn05540)
  H2O [inside] + ATP [inside] + ala-L-glu-L [outside] => ADP [inside] + Phosphate [inside] + H+ [inside] + ala-L-glu-L [inside] (rxn05541)
  H2O [inside] + ATP [inside] + L-alanylglycine [outside] => ADP [inside] + Phosphate [inside] + H+ [inside] + L-alanylglycine [inside] (rxn05542)
  H2O [inside] + ATP [inside] + Ala-His [outside] => ADP [inside] + Phosphate [inside] + H+ [inside] + Ala-His [inside] (rxn05543)
  H2O [inside] + ATP [inside] + Ala-Leu [outside] => ADP [inside] + Phosphate [inside] + H+ [inside] + Ala-Leu [inside] (rxn05544)
  H2O [inside] + ATP [inside] + ala-L-Thr-L [outside] => ADP [inside] + Phosphate [inside] + H+ [inside] + ala-L-Thr-L [inside] (rxn05545)
  H2O [inside] + ATP [inside] + gly-asn-L [outside] => ADP [inside] + Phosphate [inside] + H+ [inside] + gly-asn-L [inside] (rxn05546)
  H2O [inside] + ATP [inside] + Gly-Gln [outside] => ADP [inside] + Phosphate [inside] + H+ [inside] + Gly-Gln [inside] (rxn05547)
  H2O [inside] + ATP [inside] + Gly-Cys [outside] => ADP [inside] + Phosphate [inside] + H+ [inside] + Gly-Cys [inside] (rxn12848)
  H2O [inside] + ATP [inside] + Gly-Leu [outside] => ADP [inside] + Phosphate [inside] + H+ [inside] + Gly-Leu [inside] (rxn12849)
  H2O [inside] + ATP [inside] + Gly-Phe [outside] => ADP [inside] + Phosphate [inside] + H+ [inside] + Gly-Phe [inside] (rxn12850)
  H2O [inside] + ATP [inside] + Gly-Tyr [outside] => ADP [inside] + Phosphate [inside] + H+ [inside] + Gly-Tyr [inside] (rxn12851)
Oligopeptide transport system permease protein oppC (TC 3.A.1.5.1)
  H2O [inside] + ATP [inside] + ala-L-asp-L [outside] => ADP [inside] + Phosphate [inside] + H+ [inside] + ala-L-asp-L [inside] (rxn05533)
  H2O [inside] + ATP [inside] + gly-glu-L [outside] => ADP [inside] + Phosphate [inside] + H+ [inside] + gly-glu-L [inside] (rxn05534)
  H2O [inside] + ATP [inside] + Gly-Met [outside] => ADP [inside] + Phosphate [inside] + H+ [inside] + Gly-Met [inside] (rxn05535)
  H2O [inside] + ATP [inside] + met-L-ala-L [outside] => ADP [inside] + Phosphate [inside] + H+ [inside] + met-L-ala-L [inside] (rxn05536)
  H2O [inside] + ATP [inside] + gly-asp-L [outside] => ADP [inside] + Phosphate [inside] + H+ [inside] + gly-asp-L [inside] (rxn05537)
  H2O [inside] + ATP [inside] + gly-pro-L [outside] => ADP [inside] + Phosphate [inside] + H+ [inside] + gly-pro-L [inside] (rxn05538)
  H2O [inside] + ATP [inside] + Cys-Gly [outside] => ADP [inside] + Phosphate [inside] + H+ [inside] + Cys-Gly [inside] (rxn05539)
  H2O [inside] + ATP [inside] + Ala-Gln [outside] => ADP [inside] + Phosphate [inside] + H+ [inside] + Ala-Gln [inside] (rxn05540)
  H2O [inside] + ATP [inside] + ala-L-glu-L [outside] => ADP [inside] + Phosphate [inside] + H+ [inside] + ala-L-glu-L [inside] (rxn05541)
  H2O [inside] + ATP [inside] + L-alanylglycine [outside] => ADP [inside] + Phosphate [inside] + H+ [inside] + L-alanylglycine [inside] (rxn05542)
  H2O [inside] + ATP [inside] + Ala-His [outside] => ADP [inside] + Phosphate [inside] + H+ [inside] + Ala-His [inside] (rxn05543)
  H2O [inside] + ATP [inside] + Ala-Leu [outside] => ADP [inside] + Phosphate [inside] + H+ [inside] + Ala-Leu [inside] (rxn05544)
  H2O [inside] + ATP [inside] + ala-L-Thr-L [outside] => ADP [inside] + Phosphate [inside] + H+ [inside] + ala-L-Thr-L [inside] (rxn05545)
  H2O [inside] + ATP [inside] + gly-asn-L [outside] => ADP [inside] + Phosphate [inside] + H+ [inside] + gly-asn-L [inside] (rxn05546)
  H2O [inside] + ATP [inside] + Gly-Gln [outside] => ADP [inside] + Phosphate [inside] + H+ [inside] + Gly-Gln [inside] (rxn05547)
  H2O [inside] + ATP [inside] + Gly-Cys [outside] => ADP [inside] + Phosphate [inside] + H+ [inside] + Gly-Cys [inside] (rxn12848)
  H2O [inside] + ATP [inside] + Gly-Leu [outside] => ADP [inside] + Phosphate [inside] + H+ [inside] + Gly-Leu [inside] (rxn12849)
  H2O [inside] + ATP [inside] + Gly-Phe [outside] => ADP [inside] + Phosphate [inside] + H+ [inside] + Gly-Phe [inside] (rxn12850)
  H2O [inside] + ATP [inside] + Gly-Tyr [outside] => ADP [inside] + Phosphate [inside] + H+ [inside] + Gly-Tyr [inside] (rxn12851)

Class: Membrane Transport > ABC transporters